One subsystem of iCBG21FR (BioModels MODEL2102050001), a genome-scale metabolic model of Corynebacterium glutamicum ATCC 13032: 22 reactions and 25 genes.

reaction | equation | compartment | EC | gene rule | PMID
Acetolactate synthase | 2 Pyruvate + H+ -> CO2 + (S)-2-Acetolactate | cytosol | 2.2.1.6 | lcl_NC_006958_1_prot_WP_006286979_1_1235 or lcl_NC_006958_1_prot_WP_011013388_1_98 or (lcl_NC_006958_1_prot_WP_006286979_1_1235 and lcl_NC_006958_1_prot_WP_011014246_1_1234) | -
KARA1i | H+ + (S)-2-Acetolactate + Nicotinamide adenine dinucleotide phosphate - reduced -> (R)-2,3-Dihydroxy-3-methylbutanoate + Nicotinamide adenine dinucleotide phosphate | cytosol | - | lcl_NC_006958_1_prot_WP_003854117_1_1236 | -
Dihydroxy-acid dehydratase (2,3-dihydroxy-3-methylbutanoate) | (R)-2,3-Dihydroxy-3-methylbutanoate -> 3-Methyl-2-oxobutanoate + H2O | cytosol | 4.2.1.9 | lcl_NC_006958_1_prot_WP_003854128_1_1231 or lcl_NC_006958_1_prot_WP_051090343_1_452 | -
2-isopropylmalate synthase | Acetyl-CoA + 3-Methyl-2-oxobutanoate + H2O -> Coenzyme A + 3-Carboxy-3-hydroxy-4-methylpentanoate + H+ | cytosol | 2.3.3.13 | lcl_NC_006958_1_prot_WP_015439406_1_248 | -
2-isopropylmalate hydratase | 2-Isopropylmaleate + H2O <-> 3-Carboxy-3-hydroxy-4-methylpentanoate | cytosol | 4.2.1.33 | lcl_NC_006958_1_prot_WP_011014281_1_1274 and lcl_NC_006958_1_prot_WP_011014282_1_1275 | -
Valine transaminase | 2-Oxoglutarate + L-Valine <-> L-Glutamate + 3-Methyl-2-oxobutanoate | cytosol | 2.6.1.42, 2.6.1.6 | lcl_NC_006958_1_prot_WP_011014956_1_2095 | -
N-acetylglutamate synthase | L-Glutamate + Acetyl-CoA -> H+ + N-Acetyl-L-glutamate + Coenzyme A | cytosol | 2.3.1.1 | lcl_NC_006958_1_prot_WP_011014333_1_1356 | -
Acetylglutamate kinase | ATP + N-Acetyl-L-glutamate -> ADP + N-Acetyl-L-glutamyl 5-phosphate | cytosol | 2.7.2.8 | lcl_NC_006958_1_prot_WP_003858695_1_1357 | -
N-acetyl-g-glutamyl-phosphate reductase | Phosphate + N-Acetyl-L-glutamate 5-semialdehyde + Nicotinamide adenine dinucleotide phosphate <-> N-Acetyl-L-glutamyl 5-phosphate + H+ + Nicotinamide adenine dinucleotide phosphate - reduced | cytosol | 1.2.1.38 | lcl_NC_006958_1_prot_WP_003858698_1_1355 | -
Ornithine transacetylase | L-Glutamate + N2-Acetyl-L-ornithine <-> Ornithine + N-Acetyl-L-glutamate | cytosol | 2.3.1.35 | lcl_NC_006958_1_prot_WP_011013814_1_664 or lcl_NC_006958_1_prot_WP_011014333_1_1356 | -
Acetylornithine transaminase | 2-Oxoglutarate + N2-Acetyl-L-ornithine <-> L-Glutamate + N-Acetyl-L-glutamate 5-semialdehyde | cytosol | 2.6.1.11 | lcl_NC_006958_1_prot_WP_011014334_1_1358 or lcl_NC_006958_1_prot_WP_011015122_1_2318 | -
Aspartate transaminase | 2-Oxoglutarate + L-Aspartate <-> L-Glutamate + Oxaloacetate | cytosol | 2.6.1.1 | lcl_NC_006958_1_prot_WP_003862691_1_2717 or lcl_NC_006958_1_prot_WP_006285864_1_2478 or lcl_NC_006958_1_prot_WP_011014123_1_1070 | -
Isoleucine transaminase | 2-Oxoglutarate + L-Isoleucine <-> L-Glutamate + (S)-3-Methyl-2-oxopentanoate | cytosol | 2.6.1.42 | lcl_NC_006958_1_prot_WP_011014956_1_2095 | -
Leucine transaminase | L-Leucine + 2-Oxoglutarate <-> L-Glutamate + 4-Methyl-2-oxopentanoate | cytosol | 2.6.1.42, 2.6.1.67, 2.6.1.6 | lcl_NC_006958_1_prot_WP_011014956_1_2095 | -
Citrate synthase | Acetyl-CoA + H2O + Oxaloacetate -> H+ + Citrate + Coenzyme A | cytosol | 2.3.3.16, 2.3.3.1, 2.3.3.3 | lcl_NC_006958_1_prot_WP_011013823_1_673 or lcl_NC_006958_1_prot_WP_011013914_1_806 | -
Aspartate-semialdehyde dehydrogenase | L-Aspartate 4-semialdehyde + Phosphate + Nicotinamide adenine dinucleotide phosphate <-> 4-Phospho-L-aspartate + H+ + Nicotinamide adenine dinucleotide phosphate - reduced | cytosol | 1.2.1.11 | lcl_NC_006958_1_prot_WP_011013506_1_251 | -
Aspartate kinase | ATP + L-Aspartate <-> 4-Phospho-L-aspartate + ADP | cytosol | 2.7.2.4 | lcl_NC_006958_1_prot_WP_003855724_1_250 | -
Isocitrate dehydrogenase (NADP) | Isocitrate + Nicotinamide adenine dinucleotide phosphate <-> 2-Oxoglutarate + Nicotinamide adenine dinucleotide phosphate - reduced + CO2 | cytosol | 1.1.1.42 | lcl_NC_006958_1_prot_WP_011013800_1_641 | -
3-isopropylmalate dehydrogenase | 3-Carboxy-2-hydroxy-4-methylpentanoate + Nicotinamide adenine dinucleotide -> Nicotinamide adenine dinucleotide - reduced + H+ + 3-Carboxy-4-methyl-2-oxopentanoate | cytosol | 1.1.1.85 | lcl_NC_006958_1_prot_WP_011014258_1_1248 | -
3-isopropylmalate dehydratase | 3-Carboxy-2-hydroxy-4-methylpentanoate <-> 2-Isopropylmaleate + H2O | cytosol | 4.2.1.33 | lcl_NC_006958_1_prot_WP_011014281_1_1274 and lcl_NC_006958_1_prot_WP_011014282_1_1275 | -
Ketol-acid reductoisomerase (2-Acetolactate) | H+ + (S)-2-Aceto-2-hydroxybutanoate + Nicotinamide adenine dinucleotide phosphate - reduced <-> (R)-2,3-Dihydroxy-3-methylpentanoate + Nicotinamide adenine dinucleotide phosphate | cytosol | 1.1.1.86 | lcl_NC_006958_1_prot_WP_003854117_1_1236 | -
Dihydroxy-acid dehydratase (2,3-dihydroxy-3-methylpentanoate) | (R)-2,3-Dihydroxy-3-methylpentanoate -> (S)-3-Methyl-2-oxopentanoate + H2O | cytosol | 4.2.1.9 | lcl_NC_006958_1_prot_WP_003854128_1_1231 or lcl_NC_006958_1_prot_WP_051090343_1_452 | -

Genes: lcl_NC_006958_1_prot_WP_003858695_1_1357, lcl_NC_006958_1_prot_WP_011014333_1_1356, lcl_NC_006958_1_prot_WP_006286979_1_1235, lcl_NC_006958_1_prot_WP_011013388_1_98, lcl_NC_006958_1_prot_WP_011014246_1_1234, lcl_NC_006958_1_prot_WP_011014334_1_1358, lcl_NC_006958_1_prot_WP_011015122_1_2318, lcl_NC_006958_1_prot_WP_003858698_1_1355, lcl_NC_006958_1_prot_WP_011013506_1_251, lcl_NC_006958_1_prot_WP_003855724_1_250, lcl_NC_006958_1_prot_WP_003862691_1_2717, lcl_NC_006958_1_prot_WP_006285864_1_2478, lcl_NC_006958_1_prot_WP_011014123_1_1070, lcl_NC_006958_1_prot_WP_011013823_1_673, lcl_NC_006958_1_prot_WP_011013914_1_806, lcl_NC_006958_1_prot_WP_003854128_1_1231, lcl_NC_006958_1_prot_WP_051090343_1_452, lcl_NC_006958_1_prot_WP_011013800_1_641, lcl_NC_006958_1_prot_WP_011014956_1_2095, lcl_NC_006958_1_prot_WP_011014258_1_1248, lcl_NC_006958_1_prot_WP_011014281_1_1274, lcl_NC_006958_1_prot_WP_011014282_1_1275, lcl_NC_006958_1_prot_WP_015439406_1_248, lcl_NC_006958_1_prot_WP_003854117_1_1236, lcl_NC_006958_1_prot_WP_011013814_1_664

Subsystem: G cgb01210